UBE2Q2: pathway-derived functional interactions
Reactome functional interaction network. Organism: Homo sapiens.

- UBE2Q2 is functionally linked, without direction, to [same complex, shared input] RPS27A, UBA52, UBB, UBC.
- UBE2Q2 is functionally linked, without direction, to [shared input] UBA1.